Reaction: H(+) (MNXM1) [side 1] + ADP (MNXM40333) [side 1] + 2-(9Z,12Z)-octadecadienoyl-sn-glycero-3-phosphoethanolamine (MNXM60782) [side 2] + phosphate (MNXM9) [side 1] = ATP (MNXM3) [side 1] + 2-(9Z,12Z)-octadecadienoyl-sn-glycero-3-phosphoethanolamine (MNXM60782) [side 1] + H2O (WATER) [side 1]
Mass and charge balanced. Transport between compartments.
Compounds:
- H(+) (MNXM1; mnx:PROTON), H, charge 1, SMILES [H+]
- ADP (MNXM40333; chebi:456216), C10H12N5O10P2, charge -3, SMILES NC1=NC=NC2=C1N=CN2[C@@H]1O[C@H](COP(=O)([O-])OP(=O)([O-])[O-])[C@@H](O)[C@H]1O
- 2-(9Z,12Z)-octadecadienoyl-sn-glycero-3-phosphoethanolamine (MNXM60782; chebi:76090), C23H44NO7P, charge 0, SMILES CCCCC/C=C\C/C=C\CCCCCCCC(=O)O[C@H](CO)COP(=O)([O-])OCC[NH3+]
- phosphate (MNXM9; chebi:43474), HO4P, charge -2, SMILES [H]OP(=O)([O-])[O-]
- ATP (MNXM3; chebi:30616), C10H12N5O13P3, charge -4, SMILES NC1=NC=NC2=C1N=CN2[C@@H]1O[C@H](COP(=O)([O-])OP(=O)([O-])OP(=O)([O-])[O-])[C@@H](O)[C@H]1O
- H2O (WATER; mnx:WATER), H2O, charge 0, SMILES [H]O[H]

The same reaction in each source database:
- BiGG: ADP C10H12N5O10P2 [cytosol] + H+ [cytosol] + Phosphate [cytosol] + 2-Linoleoylglycerophosphoethanolamine [extracellular] = ATP C10H12N5O13P3 [cytosol] + H2O H2O [cytosol] + 2-Linoleoylglycerophosphoethanolamine [cytosol]

Names: Transport of 2-Linoleoylglycerophosphoethanolamine

Source identifiers: BiGG PE2LINL_HSABCt
MetaNetX MNXR160489
